Automatic matches of the figure's words to Homo sapiens gene names (unchecked): RBP4, STRA6, JAK2, STAT1

Caption: Molecular mechanisms of RBP4 in pancreatic β-cell function. In islets, STRA6 was specifically colocalized with insulin-positive β-cells. RBP4 can interact directly with STRA6 and upregulate its expression. RBP4/STRA6 activates the JAK2/STAT1 signaling pathway. The activation of STAT1 by RBP4 increased the binding ability of this gene to the promoter of Isl-1 and inhibited its expression, further decreasing insulin transcription and inhibiting insulin synthesis. STRA6 retinoic acid 6, JAK2 Janus kinase 2, STAT1 signal transducer and activator of transcription 1
Paper: Retinol binding protein 4 and type 2 diabetes: from insulin resistance to pancreatic β-cell function. Jiahua Fan, et al. Endocrine. 2024 Mar 23;85(3). PMC11316721, F2
Pathway figure: Molecular mechanisms of RBP4 in pancreatic Beta-cell function
